Synthesis pathway of Compound C199 adapted from reference
PROTACs in cancer therapy: targeted degradation of GPX4, PARP and epigenetic regulators. Sunny Periyasamy, et al. J Enzyme Inhib Med Chem. 2026 Mar 26;41(1). PMC13084866, S16

Synthesis pathway of Compound C199 adapted from reference.367
